Enzyme: AMPK
Species: Bos taurus
Database: iPTMnet
Note: the organism is that of the substrates

Substrates (phosphorylation sites) (3):
- NOS3 (nitric oxide synthase 3): S1179 (UniProt); T497 (UniProt); PMID 12384459
- LIPE (lipase E, hormone sensitive type): S554 (UniProt); PMID 2537200
- PFKFB2 (6-phosphofructo-2-kinase/fructose-2,6-biphosphatase 2): T476 (UniProt); PMID 2846551
